Organism: Halothermothrix orenii (strain H 168 / OCM 544 / DSM 9562)

Member: D-alanine--D-alanine ligase, gene ddl (Hore_08980), UniProt B8CWI5, EC 6.3.2.4
  2 D-alanine + ATP = D-alanyl-D-alanine + ADP + phosphate + H(+) [RHEA:11224]
  Cofactors: Mg(2+), Mn(2+)
  Location: Cytoplasm
  Function: Cell wall formation.
  Evidence for the pathway: by sequence model
Member: UDP-N-acetylglucosamine 1-carboxyvinyltransferase, gene murA (Hore_17770), UniProt B8CZ07, EC 2.5.1.7
  phosphoenolpyruvate + UDP-N-acetyl-alpha-D-glucosamine = UDP-N-acetyl-3-O-(1-carboxyvinyl)-alpha-D-glucosamine + phosphate [RHEA:18681]
  Location: Cytoplasm
  Function: Cell wall formation. Adds enolpyruvyl to UDP-N-acetylglucosamine.
  Evidence for the pathway: by sequence model
Member: UDP-N-acetylglucosamine--N-acetylmuramyl-(pentapeptide) pyrophosphoryl-undecaprenol N-acetylglucosamine transferase, gene murG (Hore_09090), UniProt B8CWJ6, EC 2.4.1.227
  di-trans,octa-cis-undecaprenyl diphospho-N-acetyl-alpha-D-muramoyl-L-alanyl-D-glutamyl-meso-2,6-diaminopimeloyl-D-alanyl-D-alanine + UDP-N-acetyl-alpha-D-glucosamine = di-trans,octa-cis-undecaprenyl diphospho-[N-acetyl-alpha-D-glucosaminyl-(1->4)]-N-acetyl-alpha-D-muramoyl-L-alanyl-D-glutamyl-meso-2,6-diaminopimeloyl-D-alanyl-D-alanine + UDP + H(+) [RHEA:31227]
  Location: Cell inner membrane; Peripheral membrane protein; Cytoplasmic side
  Function: Cell wall formation. Catalyzes the transfer of a GlcNAc subunit on undecaprenyl-pyrophosphoryl-MurNAc-pentapeptide (lipid intermediate I) to form undecaprenyl-pyrophosphoryl-MurNAc-(pentapeptide)GlcNAc (lipid intermediate II).
  Evidence for the pathway: by sequence model
Member: Glutamate racemase, gene murI (Hore_02590), UniProt B8D151, EC 5.1.1.3
  L-glutamate = D-glutamate [RHEA:12813]
  Evidence for the pathway: by sequence model

Pathway: peptidoglycan biosynthesis (cell wall biogenesis) in Halothermothrix orenii (strain H 168 / OCM 544 / DSM 9562).
